# DRD5
Organism: Homo sapiens
Identifier: P21918
Protein name: Dopamine receptor D5

Regulation collected from pathway and interaction resources:
- DDC+SLC18A1 complex acts on DRD5 [CellChatDB, CellPhoneDB; PMID 15521361, 33750903, 35679960]
- DDC+SLC18A2 complex acts on DRD5 [CellChatDB, CellPhoneDB; PMID 15521361, 33750903, 35679960]
- DDC+SLC6A3 complex acts on DRD5 [CellChatDB, CellPhoneDB; PMID 15521361, 33750903, 35679960]
- Signalling regulators without a cited paper, each acts on DRD5: DDC [CellChatDB, CellPhoneDB]
- Signalling regulators without a cited paper, each activates DRD5: TH [HPMR, Wang]
- E2F4 (Transcription factor E2F4) regulates transcription of DRD5 [HTRIdb; PMID 17531812]
- 5202 acts on DRD5 [Guide2Pharma; PMID 1826762]
- 681 acts on DRD5 [Guide2Pharma; PMID 1826762]
- 951 acts on DRD5 [Guide2Pharma; PMID 1826762]
- Binding partners, no direction known: GNA12 [HPRD, SPIKE; PMID 12623966, 16189514]; GNA13 [HPRD, SPIKE; PMID 12623966, 16189514]; NCS1 [HPRD, SPIKE; PMID 12351722, 16189514]

Intercellular roles and location: cell surface, extracellular, intracellular, plasma membrane, plasma membrane transmembrane, receptor, transmembrane
SIGNOR pathways: Dopaminergic Synapse